A KEGG ortholog group

Reactions catalysed:
- O-Phospho-L-serine + 2-Oxoglutarate <=> 3-Phosphonooxypyruvate + L-Glutamate (R04173)

Pathways:
- Glycine, serine and threonine metabolism (map00260)
- Cysteine and methionine metabolism (map00270)
- Methane metabolism (map00680)
- Metabolic pathways (map01100)
- Biosynthesis of secondary metabolites (map01110)
- Microbial metabolism in diverse environments (map01120)
- Carbon metabolism (map01200)
- Biosynthesis of amino acids (map01230)

Modules:
- Serine biosynthesis, glycerate-3P => serine (M00020)

Functional classification:
- KEGG Orthology (KO) > Brite Hierarchies > Protein families: metabolism > Amino acid related enzymes
- Enzymes > 2. Transferases > 2.6  Transferring nitrogenous groups > 2.6.1  Transaminases > 2.6.1.52  this ortholog
- Amino acid related enzymes > Aminotransferase (transaminase) > Class V

The ortholog described above: phosphoserine transaminase
KEGG ortholog K28205
EC: 2.6.1.52

Cross-references:
- COG: COG0075
- GO: 0004648

References:
- Michimori Y et al. Removal of phosphoglycolate in hyperthermophilic archaea. Proc Natl Acad Sci U S A 121:e2311390121 (2024) PMID:38593075
